Pathway figure: Changes in genes encoding components of the glycolytic, TCA cycle, and mitochondrial NADH shuttle pathways in gastrocnemius muscle in response to BCATm KO
Paper: Global deletion of BCATm increases expression of skeletal muscle genes associated with protein turnover. Christopher J. Lynch, et al. Physiol Genomics. 2015 Nov;47(11):569-580. PMC4629004, Fig. 3
Text mining of the figure suggests these Homo sapiens genes: SLC2A4, HK2, PFKM, GPI, ALDOA, FBP2, PGK1, GAPDH, PGAM2, ENO3, ENO1, SLC16A3, PKM, LDHA, LDHB, SLC16A1, MDH2, CS, ACO2, IDH2, SDHA, SDHB, SDHD, SDHC, IDH3G, IDH3A, OGDH, DLD, SUCLA2, SUCLG2, SUCLG1, GPD1, GPD2, SLC25A12, GOT1, GOT2, SLC25A11

Caption: Changes in genes encoding components of the glycolytic, TCA cycle, and mitochondrial NADH shuttle pathways in gastrocnemius muscle in response to BCATm KO. Effects of BCATm KO on muscle gene expression are shown for the glycolysis pathway (A), citric acid (TCA) cycle (B), and two mitochondrial NADH shuttles (C). Metabolites and glycolytic intermediates are shown in black font; gene names are italicized. The beige border represents the sarcolemma (A) or mitochondrial membrane (C). Black arrows indicate a pathway direction. Blue color indicates that the expression of the gene was decreased (emphasized with a down direction arrow). Red color indicates expression of a gene was increased (emphasized with an up direction arrow). Lighter shades of blue along with lightfaced rather than boldfaced font indicates that the normalized fold change was significant, but less than the −1.4 normalized fold change used as an arbitrary cut-off for IPA analysis (Supplementary Tables S1–S3). Gray font and equal sign (emphasized with = sign) indicates no significant change. Where the abundance of two isoforms is different, the font size is smaller for the isoform where the FPKM has a lower value (Supplementary Tables S1–S3).
